Pathway: protein lipoylation via endogenous pathway
Organism: Rhodospirillum rubrum (strain ATCC 11170 / ATH 1.1.1 / DSM 467 / LMG 4362 / NCIMB 8255 / S1)

Class: Protein modification

Sub-pathway: protein N(6)-(lipoyl)lysine from octanoyl-[acyl-carrier-protein]
Step 1 of 2: Octanoyltransferase, gene lipB (Rru_A1996), UniProt Q2RSU9, EC 2.3.1.181
  octanoyl-[ACP] + L-lysyl-[protein] = N(6)-octanoyl-L-lysyl-[protein] + holo-[ACP] + H(+) [RHEA:17665]
  Location: Cytoplasm
  Function: Catalyzes the transfer of endogenously produced octanoic acid from octanoyl-acyl-carrier-protein onto the lipoyl domains of lipoate-dependent enzymes. Lipoyl-ACP can also act as a substrate although octanoyl-ACP is likely to be the physiological substrate.
  Evidence for the pathway: by sequence model
Step 2 of 2: Lipoyl synthase, gene lipA (Rru_A1877), UniProt Q2RT68, EC 2.8.1.8
  [[Fe-S] cluster scaffold protein carrying a second [4Fe-4S](2+) cluster] + N(6)-octanoyl-L-lysyl-[protein] + 2 oxidized [2Fe-2S]-[ferredoxin] + 2 S-adenosyl-L-methionine + 4 H(+) = [[Fe-S] cluster scaffold protein] + N(6)-[(R)-dihydrolipoyl]-L-lysyl-[protein] + 4 Fe(3+) + 2 hydrogen sulfide + 2 5'-deoxyadenosine + 2 L-methionine + 2 reduced [2Fe-2S]-[ferredoxin] [RHEA:16585]
  Cofactors: [4Fe-4S] cluster
  Location: Cytoplasm
  Function: Catalyzes the radical-mediated insertion of two sulfur atoms into the C-6 and C-8 positions of the octanoyl moiety bound to the lipoyl domains of lipoate-dependent enzymes, thereby converting the octanoylated domains into lipoylated derivatives.
  Evidence for the pathway: by sequence model
